tRNA (guanine9-N1)-methyltransferase
KEGG ortholog K15445
Symbol: TRMT10, TRM10, RG9MTD
EC: 2.1.1.221

## Diseases
Microcephaly, short stature, and impaired glucose metabolism (H01923)

## Functional classification
KEGG Orthology (KO) > Brite Hierarchies > Protein families: genetic information processing > Transfer RNA biogenesis
Enzymes > 2. Transferases > 2.1  Transferring one-carbon groups > 2.1.1  Methyltransferases > 2.1.1.221  tRNA (guanine9-N1)-methyltransferase
Transfer RNA biogenesis > Eukaryotic type > tRNA modification factors > Methyltransferases

## Genes in model organisms
Homo sapiens (human): TRMT10B, TRMT10A
Mus musculus (house mouse): Trmt10a, Trmt10b
Drosophila melanogaster (fruit fly): CG14618
Caenorhabditis elegans (nematode): trmt-10A
Saccharomyces cerevisiae (budding yeast): TRM10
Arabidopsis thaliana (thale cress): TRM10
Rattus norvegicus (rat): Trmt10a, Trmt10b
Danio rerio (zebrafish): trmt10a, trmt10b
Schizosaccharomyces pombe (fission yeast): trm10
Oryza sativa japonica (Japanese rice): 4330585

## Cross-references
GO: 0009019

## References
Torabi N and Kruglyak L. Variants in SUP45 and TRM10 Underlie Natural Variation in Translation Termination Efficiency in Saccharomyces cerevisiae. PLoS Genet 7:e1002211 (2011) doi:10.1371/journal.pgen.1002211
Hiley SL et al. Detection and discovery of RNA modifications using microarrays. Nucleic Acids Res 33:e2 (2005) doi:10.1093/nar/gni002
